Pathway figure: Mesenchymal and endodermal signaling events
Paper: One shall become two: Separation of the esophagus and trachea from the common foregut tube. Katherine Kretovich Billmyre, et al. Dev Dyn. ;244(3):277-288. PMC4778253, F4
Automatic matches of the figure's words to Homo sapiens gene names (unchecked): NOG, SOX2, EPHB3, FGF10, WNT2B, WNT2, SHH
Automatic matches of the figure's words to Mus musculus gene names (unchecked): Nog, Sox2, Ephb3, Fgf10, Wnt2b, Wnt2, Shh

Caption: The expression of Sox2 and Nkx2.1 are regulated by a complex set of mesenchymal (blue) and endodermal (dorsal marked by pink and ventral marked by green) signaling events involving BMP, Eph-ephrin, FGF and WNT signaling. When any steps in this pathway are disrupted, a loss of dorso-ventral patterning can occur, leading to foregut compartmentalization defects.
